Organism: Homo sapiens

Regulation collected from pathway and interaction resources:
1. AR (Androgen receptor) regulates transcription of [this gene product] [HTRIdb; PMID 20610535]
2. FOXP3 (Forkhead box protein P3) regulates transcription of [this gene product] [HTRIdb; PMID 20554955]
3. Binding partners, no direction known: DVL3 [HPRD, SPIKE; PMID 16189514]; HNRNPK [HPRD, SPIKE; PMID 16189514, 16713569]; SRSF1 [HPRD, SPIKE; PMID 16189514]; WWP1 [HPRD, SPIKE; PMID 16189514, 16713569]; WWP2 [HPRD, SPIKE; PMID 16189514, 16713569]

Intercellular roles and location: intracellular
NetPath pathways: Thymic stromal lymphopoietin (TSLP)

Target: DIDO1
Identifier: Q9BTC0
Protein name: Death-inducer obliterator 1